Pathway figure: Simplified metabolic pathways of arachidonic acid and docosahexaenoic acid
Paper: Altered Tissue Specialized Pro-Resolving Mediators in Chronic Rhinosinusitis. Thad W. Vickery, et al. Prostaglandins Leukot Essent Fatty Acids. ;164:102218-102218. PMC7855833, F1
Candidate Homo sapiens genes, from OCR of the figure and alias matching: PGD, PHGDH, PTGDS, HPGDS, COX8A, CPOX, COX5A, COX5B, COX6C, COX7C, COX4I1, COX4I2, COX6A1, COX6A2, COX6B1, COX6B2, COX7A1, COX7A2, COX7B, COX7B2, COX8C, PGF, BGN, GPI, PGPEP1, GPR162, ALOX12, ALOX15, ALOX5, SETMAR, RTL1, PEG10, PDCD1, RPL17, SNCA, SPATA2

Caption: A. Arachidonic acid pathway metabolism. Membrane phospholipids are mobilized by phospholipase A2. Arachidonic acid is metabolized by either cyclooxygenase enzymes to form prostaglandins, prostacyclins, and thromboxanes or lipoxygenase pathways to form leukotrienes and lipoxins. B. Docosahexaenoic acid pathway metabolism. Docosahexaenoic acid is obtained the diet and oxidized by specific lipoxygenases to form precursors (14-HpDHA and 17-HpDHA) which are further metabolized to form resolvins, protectins, and maresins. Adapted from Harizi et al.[] and Serhan and Petasis.[]
